POLA2: pathway-derived functional interactions
Reactome functional interaction network. Organism: Homo sapiens.

- POLA2 acts on and is acted on by [activation, catalysis, same complex, shared input] CTC1, STN1, TEN1.
- POLA2 acts on and is acted on by [catalysis, same complex, shared input] POLA1, PRIM1, PRIM2.
- POLA2 is acted on by [activation, same complex, shared input] RPA1, RPA2, RPA3.
- POLA2 is acted on by [activation] CDC45, CDC6, CDC7, CDK2, DBF4, MCM10, MCM2, MCM3, MCM4, MCM5, MCM6, MCM7, MCM8, ORC1, ORC2, ORC3, ORC4, ORC5, ORC6, RPA4.
- POLA2 is acted on by [catalysis, same complex, shared input] POLD1, POLD2, POLD3, POLD4.
- POLA2 is acted on by [catalysis] FEN1.
- POLA2 is functionally linked, without direction, to [same complex, shared input] ACD, DNA2, PCNA, POLE, POLE2, POLE3, POLE4, POT1, RFC1, RFC2, RFC3, RFC4, RFC5, TERF1, TERF2, TERF2IP, TINF2.